L-glutamine---4-(methylsulfanyl)-2-oxobutanoate aminotransferase
KEGG ortholog K08969
Symbol: mtnE, mtnV
EC: 2.6.1.117

[Reactions catalysed]
- L-Glutamine + 4-Methylthio-2-oxobutanoic acid <=> 2-Oxoglutaramate + L-Methionine (R12507)

[Pathways]
- Cysteine and methionine metabolism (map00270)
- Metabolic pathways (map01100)

[Modules]
- Methionine salvage pathway (M00034)

[Functional classification]
- KEGG Orthology (KO) > Brite Hierarchies > Protein families: metabolism > Amino acid related enzymes
- Enzymes > 2. Transferases > 2.6  Transferring nitrogenous groups > 2.6.1  Transaminases > 2.6.1.117  L-glutamine---4-(methylsulfanyl)-2-oxobutanoate aminotransferase
- Amino acid related enzymes > Aminotransferase (transaminase) > Class I

[Genes in model organisms]
- Bacillus subtilis subsp. subtilis 168: ykrV

[Cross-references]
- COG: COG0436

[References]
- Berger BJ et al. Methionine regeneration and aminotransferases in Bacillus subtilis, Bacillus cereus, and Bacillus anthracis. J Bacteriol 185:2418-31 (2003) doi:10.1128/JB.185.8.2418-2431.2003
- Sekowska A et al. Bacterial variations on the methionine salvage pathway. BMC Microbiol 4:9 (2004) doi:10.1186/1471-2180-4-9
